Ritanserin
organism not stated, Comparative Toxicogenomics Database, MeSH D016713

Ritanserin binds to protein:
- HTR2C (PMID 9087973)

Ritanserin results in decreased susceptibility to protein:
- OXT (PMID 8001637)

Interactions in context:
- Ritanserin binds to and results in decreased activity of HTR2A protein (PMID 10762688, 11124402, 11642332)
- Ritanserin binds to and results in decreased activity of HTR2C protein (PMID 10762688, 16047547, 19228979)
